superpathway of CMP-sialic acids biosynthesis

Source: MetaCyc pathway diagram

Identifier: PWY-6145

Processes:
1. N-acetyl-D-mannosamine + ATP => H+ + N-acetyl-D-mannosamine 6-phosphate + ADP
   catalysed by: GNE; NanK; NanK (needs or is activated by Mg2+)
2. N-acetyl-D-mannosamine 6-phosphate + H2O + phosphoenolpyruvate => N-acetyl-β-neuraminate 9-phosphate + phosphate
   catalysed by: N-acetylneuraminate 9-phosphate synthase (needs or is activated by Fe2+, Mn2+, Ni2+, Mg2+) (inhibited by N-ethylmaleimide, 5,5'-dithio-bis-2-nitrobenzoate); N-acetylneuraminate 9-phosphate synthase; sialic acid synthase
3. N-acetyl-β-neuraminate 9-phosphate + H2O => phosphate + N-acetyl-β-neuraminate
   catalysed by: N-acetylneuraminate-9-phosphate phosphatase (needs or is activated by Mg2+) (inhibited by Ca2+, vanadate, N-acetylneuraminate); N-acetylneuraminate-9-phosphatase (needs or is activated by Mg2+) (inhibited by Ca2+, vanadate, N-acetylneuraminate)
4. H2O + phosphoenolpyruvate + N-acetyl-D-mannosamine => N-acetyl-β-neuraminate + phosphate
   catalysed by: NeuB (inhibited by hydroxylamine, N-bromosuccinimide, semicarbazide, Cu2+, Hg2+, I2, p-chloromercuribenzoate, Ag+); SiaC
5. N-acetyl-β-neuraminate + CTP => CMP-N-acetyl-β-neuraminate + diphosphate
   catalysed by: cytidine 5'-monophosphate N-acetylneuraminate synthetase; cytidine 5'-monophosphate N-acetylneuraminate synthetase (needs or is activated by 2-mercaptoethanol [nucleus], Ca2+ [nucleus], Co2+ [nucleus], Mn2+ [nucleus], Mg2+ [nucleus], L-dithiothreitol [nucleus]) (inhibited by GTP [nucleus], dTTP [nucleus], ATP [nucleus], N-ethylmaleimide [nucleus], 5,5'-dithio-bis-2-nitrobenzoate [nucleus], Fe2+ [nucleus], CMP [nucleus], Cu2+ [nucleus], ammonium sulfate [nucleus], p-hydroxymercuribenzoate [nucleus], CDP [nucleus], Zn2+ [nucleus], CMP-N-acetyl-β-neuraminate [nucleus], Hg2+ [nucleus], UTP [nucleus]); NeuA
6. CMP-N-acetyl-β-neuraminate + O2 + 2 H+ + 2 a ferrocytochrome b5 => 2 a ferricytochrome b5 + CMP-N-glycoloyl-β-neuraminate + H2O
   catalysed by: cytidine monophosphate-N-acetylneuraminate hydroxylase system (Cmah, NADH-cytochrome b5 reductase) (inhibited by o-phenanthroline)
7. UDP-N-acetyl-α-D-glucosamine + acetyl-CoA => coenzyme A + 4-O-acetyl-UDP-N-acetylglucosamine
8. H2O + 4-O-acetyl-UDP-N-acetylglucosamine => UDP + 4-O-acetyl-N-acetylmannosamine + H+
9. H2O + 4-O-acetyl-N-acetylmannosamine + phosphoenolpyruvate => N-acetyl-7-O-acetylneuraminate + phosphate
   catalysed by: 7-O-acetyl-N-acetylneuraminate synthase
10. N-acetyl-7-O-acetylneuraminate + CTP => CMP-N-acetyl-7-O-acetyl-β-neuraminate + diphosphate
11. D-mannopyranose + ATP => D-mannopyranose 6-phosphate + ADP + H+
   catalysed by: mannokinase (needs or is activated by Mg2+) (inhibited by D-mannosamine); hexokinase (inhibited by β-D-glucose 6-phosphate, ADP); mannokinase; hexokinase [chloroplast stroma]
12. H2O + phosphoenolpyruvate + D-mannopyranose 6-phosphate => phosphate + 3-deoxy-D-glycero-D-galacto-nononate 9-phosphate
   catalysed by: 2-keto-3-deoxy-D-glycero-D-galacto-nononate-9-phosphate synthase (needs or is activated by Co2+, Mn2+, Mg2+, Ni2+) (inhibited by EDTA, sodium chloride); BT1714
13. H2O + 3-deoxy-D-glycero-D-galacto-nononate 9-phosphate => Kdn + phosphate
   catalysed by: 2-keto-3-deoxy-D-glycero-D-galacto-nononate-9-phosphate phosphatase
14. CTP + Kdn => diphosphate + CMP-Kdn
   catalysed by: 2-keto-3-deoxy-D-glycero-D-galacto-nononate cytidylyltransferase; 2-keto-3-deoxy-D-glycero-D-galacto-nononate cytidylyltransferase [nucleus]
15. UDP-N-acetyl-α-D-glucosamine + H2O => UDP + H+ + N-acetyl-α-D-mannosamine
   catalysed by: NeuC; SiaA; GNE (inhibited by 2',3'-dialdehydo-UDP-α-D-N-acetylglucosamine, CMP-N-acetyl-β-neuraminate)
